Pathway figure: Putative signaling pathway composed of FOXM1, MYC and miR-34a
Paper: A gene expression signature of FOXM1 predicts the prognosis of hepatocellular carcinoma. Bic-Na Song, et al. Exp Mol Med. 2018 Jan;50(1):e418. PMC5992987, F4
Possible Homo sapiens genes, matched automatically to the figure's text: PRR11, LMNB2, HDAC1, NOP2, MYB, MIR34A, CENPA, PHF19, IGF2BP3, CENPE, RRM2, E2F1, FOXM1, CCNE1, MYC, PARP1, NEK2, CCNE2, E2F2, DNMT1, MCM5, MTFR2, BUB1, UBE2C, BRCA1, MCM3, PCNA, KIF20A, SKP2, EZH2

Caption: The putative signaling pathway composed of FOXM1, MYC and miR-34a. Upregulated genes in the FOXM1-high (FH) subgroup are indicated in red. The intensity of color is indicative of the degree of overexpression. Orange- or blue-colored elements indicate predicted activation or inhibition, respectively. Each line and arrow represents the functional and physical interactions between the genes and the direction of regulation reported in the literature. The networks were generated using the Ingenuity Pathways Analysis tool (www.ingenuity.com).
